Clopidogrel
Mus musculus, Comparative Toxicogenomics Database, MeSH D000077144

Clopidogrel results in decreased expression of protein:
- Cd40lg, Icam1, Pdgfb, Sele, Selp (PMID 19155974)

Clopidogrel results in decreased expression of mRNA:
- Icam1, Il6, Pdgfb, Sele, Selp (PMID 19155974)

Clopidogrel results in increased expression of mRNA:
- Ccl11, Il4, Tgfb1, Tnf (PMID 19155974)

Interactions in context:
- Clopidogrel inhibits the reaction [Lipopolysaccharides results in increased expression of ALOX5AP mRNA] (PMID 19172522)
- Clopidogrel inhibits the reaction [Lipopolysaccharides results in increased expression of ARHGAP31 mRNA] (PMID 19172522)
- Clopidogrel inhibits the reaction [Lipopolysaccharides results in increased expression of C4B mRNA] (PMID 19172522)
- Clopidogrel inhibits the reaction [Lipopolysaccharides results in increased expression of CABIN1 mRNA] (PMID 19172522)
- Clopidogrel inhibits the reaction [Lipopolysaccharides results in increased expression of CAMKK2 mRNA] (PMID 19172522)
- Clopidogrel inhibits the reaction [Adenosine Diphosphate results in increased expression of CD40LG protein] (PMID 17043144)
- Clopidogrel inhibits the reaction [Lipopolysaccharides results in increased expression of CD40LG protein] (PMID 30537341)
- Clopidogrel inhibits the reaction [Lipopolysaccharides results in increased expression of CD86 mRNA] (PMID 19172522)
- Clopidogrel inhibits the reaction [Lipopolysaccharides results in increased expression of CLCN7 mRNA] (PMID 19172522)
- Clopidogrel inhibits the reaction [Lipopolysaccharides results in increased expression of CSF2RB mRNA] (PMID 19172522)
- Clopidogrel inhibits the reaction [Lipopolysaccharides results in increased expression of DUSP1 mRNA] (PMID 19172522)
- Clopidogrel inhibits the reaction [Lipopolysaccharides results in increased expression of EIF1A mRNA] (PMID 19172522)
- Clopidogrel inhibits the reaction [F2 protein results in increased expression of SELP protein] (PMID 17043144)
- Clopidogrel inhibits the reaction [Lipopolysaccharides results in increased expression of F3 protein] (PMID 30537341)
- Clopidogrel inhibits the reaction [Lipopolysaccharides results in increased expression of IGLV1 mRNA] (PMID 19172522)
- Clopidogrel inhibits the reaction [Lipopolysaccharides results in increased expression of IL10RA mRNA] (PMID 19172522)
- Clopidogrel inhibits the reaction [Lipopolysaccharides results in increased expression of IL13 mRNA] (PMID 19172522)
- Clopidogrel inhibits the reaction [Lipopolysaccharides results in increased expression of IL1B protein] (PMID 30537341)
- Clopidogrel inhibits the reaction [Lipopolysaccharides results in increased expression of IL6 protein] (PMID 24849676)
- Clopidogrel inhibits the reaction [Lipopolysaccharides results in increased expression of LTB4R1 mRNA] (PMID 19172522)
- Clopidogrel inhibits the reaction [Lipopolysaccharides results in increased expression of MAPK3 mRNA] (PMID 19172522)
- Clopidogrel inhibits the reaction [Lipopolysaccharides results in increased expression of MCCC2 mRNA] (PMID 19172522)
- Clopidogrel inhibits the reaction [1-Naphthylisothiocyanate results in increased activity of MPO protein] (PMID 20133375)
- Clopidogrel inhibits the reaction [Lipopolysaccharides results in increased activity of MPO protein] (PMID 30537341)
- P2RY12 protein results in increased susceptibility to Clopidogrel (PMID 11413167)
- Clopidogrel inhibits the reaction [Lipopolysaccharides results in increased expression of PRKCB mRNA] (PMID 19172522)
- Clopidogrel inhibits the reaction [Lipopolysaccharides results in increased expression of RAN mRNA] (PMID 19172522)
- Clopidogrel inhibits the reaction [Lipopolysaccharides results in increased expression of S100A11 mRNA] (PMID 19172522)
- Clopidogrel inhibits the reaction [Lipopolysaccharides results in increased expression of SELP protein] (PMID 30537341)
- Clopidogrel inhibits the reaction [Lipopolysaccharides results in increased expression of SLC3A1 mRNA] (PMID 19172522)
- Clopidogrel inhibits the reaction [Lipopolysaccharides results in increased expression of STAT2 mRNA] (PMID 19172522)
- Clopidogrel inhibits the reaction [Lipopolysaccharides results in increased expression of SUCLA2 mRNA] (PMID 19172522)
- Clopidogrel inhibits the reaction [Lipopolysaccharides results in increased expression of TGFB1 mRNA] (PMID 19172522)
- Clopidogrel inhibits the reaction [Lipopolysaccharides results in increased expression of TMEM69 mRNA] (PMID 19172522)
- Clopidogrel inhibits the reaction [Lipopolysaccharides results in increased expression of TNF protein] (PMID 30537341)

Effects on cell and tissue processes:
- Clopidogrel inhibits the reaction [Lipopolysaccharides results in increased cell aggregation], in Lung (PMID 30537341)
- Clopidogrel promotes the reaction [APC gene mutant form results in increased negative regulation of hemostasis], in Gastrointestinal Tract (PMID 24430131)
- Clopidogrel results in increased response to xenobiotic stimulus, in Liver (PMID 27475285)
- [Clopidogrel results in increased response to xenobiotic stimulus] which results in increased susceptibility to 1-Naphthylisothiocyanate, in Liver (PMID 27475285)
